Loss of Hdac1 hyperactivates oncogenic transcription
HDAC1 acts as a tumor suppressor in ALK-positive anaplastic large cell lymphoma: implications for HDAC inhibitor therapy. Maša Zrimšek, et al. Leukemia. 2025 Apr 2;39(6). PMC12133565, F6

A ATAC-seq tracks downloaded from the UCSC Genome Browser [65] depicting peaks, which represent chromatin accessibility in the Jdp2 gene. Biological replicates of NPM::ALK end-stage thymic tumors (n = 4, blue) and of NPM::ALK Hdac1KO end-stage thymic tumors (n = 4, red) are shown. The Gencode track (Gencode VM23 release) is displayed below the ATAC-seq tracks, indicating different transcripts of the Jdp2 gene. Colored boxes on the bottom show ENCODE candidate Cis-Regulatory Elements (cCREs) combined from all available cell types (red promoter, orange proximal enhancer, yellow distal enhancer, blue CTCF binding sites). B VST normalized counts based on RNA-seq analysis for Jdp2 comparing NPM::ALK (blue) and NPM::ALK Hdac1KO (red) samples. C VST normalized counts based on RNA-seq analysis for Tnk2 comparing NPM::ALK (blue) and NPM::ALK Hdac1KO (red) samples. D ATAC-seq tracks for the Pdgfb gene as in A. E VST normalized counts based on RNA-seq analysis for Pdgfb comparing NPM::ALK (blue) and NPM::ALK Hdac1KO (red) samples. F Schematic representation of the PDGFRB/STAT5 signaling pathway. Green boxes indicate genes upregulated in NPM::ALK Hdac1KO tumors as compared to NPM::ALK tumors based on RNA-seq data. G Immunoblot showing protein levels of PDGFRb, STAT5a, STAT5b and pSTAT5 in end-stage thymic tumors excised from NPM::ALK (n = 4), NPM::ALK Hdac1KO (n = 4) and NPM::ALK Hdac1KI mice (n = 4). Beta-actin was used as a loading control. The numbers on the left indicate the molecular weight of analyzed proteins in kiloDalton (kDa). H Schematic representation of the Ca2+ signaling pathway. Green boxes indicate genes upregulated, red boxes indicate genes downregulated in NPM::ALK Hdac1KO tumors as compared to NPM::ALK tumors based on RNA-seq data. ER, endoplasmic reticulum. I Bar plot depicting the results of the Homer Motif analysis [66], indicating enrichment of the NFAT:AP1 motif in promoter peaks of NPM::ALK Hdac1KO samples (red) compared to NPM::ALK samples (blue) or control sequences (background) identified by ATAC-seq analysis. J Immunoblot showing protein levels of NFAT1 in end-stage thymic tumors excised from NPM::ALK (n = 4), NPM::ALK Hdac1KO (n = 4) and NPM::ALK Hdac1KI mice (n = 4). Beta-actin was used as a loading control. The numbers on the left indicate the molecular weight of analyzed proteins in kiloDalton (kDa)

Automatic matches of the figure's words to Homo sapiens gene names (unchecked): JDP2, PDGFB, TNK2, ALK, PDGFRB, PLCL1, VEGFA, CACNA1E, CACNA1C, CACNA1D, CAMK1G, NOS2, ADCY1, PDE1C
